LNPEP (Homo sapiens): relations recorded in Comparative Toxicogenomics Database
Gene-to-gene relations here were derived automatically, often by joining two papers through a shared chemical. They need not mean that one gene acts on the other.

LNPEP controls consumption of 2-naphthylamine [PMID 11732752].
LNPEP has its expression controlled by NOG [PMID 27188386].
LNPEP is affected by (-)-epigallocatechin 3-gallate [PMID 22079256]; 2,2',4,4'-Tetrabromodiphenyl ether [PMID 19095052]; 4,4'-sulfonyldiphenol [PMID 34186270]; Arsenic [PMID 25304211]; Bisphenol B [PMID 34186270]; CGP 52608 [PMID 28238834]; Delta(9)-tetrahydrocannabinol [PMID 16597638]; FR900359 [PMID 37730182]; N-methyl-4-phenylpyridinium [PMID 24810058]; Vincristine [PMID 23649840]; acrolein [PMID 32699268]; aflatoxin B1 [PMID 20106945, 21641981, 27153756]; all-trans-retinoic acid [PMID 33167477]; alpha-pinene [PMID 32699268]; aristolochic acid A [PMID 33212167]; benzo[a]pyrene [PMID 21632981, 22228805, 27901495]; benzo[a]pyrene diol epoxide I [PMID 19150397]; beta-naphthoflavone [PMID 32858204]; bisphenol A [PMID 31601247, 31675489, 34186270]; bisphenol F [PMID 34186270]; butanal [PMID 26079696]; caffeine [PMID 35688186]; chromium(6+) [PMID 30690063]; crotonaldehyde [PMID 20471460]; cyclosporin A [PMID 20106945, 25562108].
LNPEP is affected by dorsomorphin [PMID 27188386]; ethyl methanesulfonate [PMID 23649840]; folic acid [PMID 21867686]; formaldehyde [PMID 23649840]; ivermectin [PMID 32959892]; methyl methanesulfonate [PMID 23649840]; methylmercury chloride [PMID 28001369]; ozone [PMID 32699268]; phenylmercury acetate [PMID 27188386]; potassium chromate [PMID 22079256, 22714537]; quercetin [PMID 21632981]; ribonucleotide; temozolomide [PMID 31758290]; thimerosal [PMID 27188386]; trichostatin A [PMID 24935251, 26272509, 27188386]; triclosan [PMID 30510588]; valproic acid [PMID 23179753, 24383497, 26272509, 27188386]; volatile organic compound [PMID 32699268]; vorinostat [PMID 27188386]; zoledronic acid [PMID 20977926].
LNPEP is in a complex with AGT; RORA.